Betaine biosynthesis via choline pathway in Oryza sativa subsp. japonica (Rice)

Class: Amine and polyamine biosynthesis

Sub-pathway: betaine from betaine aldehyde
Step 1 of 1: Betaine aldehyde dehydrogenase 1, gene BADH1 (Os04g0464200), UniProt O24174, EC 1.2.1.8
  betaine aldehyde + NAD(+) + H2O = glycine betaine + NADH + 2 H(+) [RHEA:15305] PMID:18704694
  Location: Peroxisome
Step 1 of 1: Betaine aldehyde dehydrogenase 2, gene BADH2 (LOC_Os08g32870), UniProt Q84LK3, EC 1.2.1.8
  betaine aldehyde + NAD(+) + H2O = glycine betaine + NADH + 2 H(+) [RHEA:15305] PMID:18704694
  Location: Peroxisome. Cytoplasm
